Regulon: NsrR regulon
Organism: Burkholderia xenovorans LB400
Source: RegPrecise 3
Regulator type: Transcription factor
Regulation mode: repressor
Size: 2 genes in 2 operons
Method: comparative genomics reconstruction; positions are relative to the first gene's start codon
Biological process: Nitrosative stress response
Effector: Nitric oxide
Regulator family: Rrf2
Regulator locus tag: Bxe_A2375
Regulog: NsrR - Burkholderia

Regulated operons:
Operon PF01152
  Site: GATGCAGGCGCTACGCATG at -218 (score 3.8)
  PF01152 (Bxe_A2376): Truncated hemoglobins
Operon nsrR
  Site: CATGCGTAGCGCCTGCATC at -107 (score 3.8)
  nsrR (Bxe_A2375): Nitrite-sensitive transcriptional repressor NsrR
